Pathway: coenzyme A biosynthesis
Organism: Shigella boydii serotype 4 (strain Sb227)

Class: Cofactor biosynthesis

Sub-pathway: CoA from (R)-pantothenate
Step 1 of 5: Pantothenate kinase, gene coaA (SBO_3994), UniProt Q31U19, EC 2.7.1.33
  (R)-pantothenate + ATP = (R)-4'-phosphopantothenate + ADP + H(+) [RHEA:16373]
  Location: Cytoplasm
  Evidence for the pathway: by sequence model
Step 4 of 5: Phosphopantetheine adenylyltransferase, gene coaD (SBO_3636), UniProt Q31UZ2, EC 2.7.7.3
  (R)-4'-phosphopantetheine + ATP + H(+) = 3'-dephospho-CoA + diphosphate [RHEA:19801]
  Cofactors: Mg(2+)
  Location: Cytoplasm
  Evidence for the pathway: by sequence model
Step 5 of 5: Dephospho-CoA kinase, gene coaE (SBO_0091), UniProt Q326D2, EC 2.7.1.24
  3'-dephospho-CoA + ATP = ADP + CoA + H(+) [RHEA:18245]
  Location: Cytoplasm
  Function: Catalyzes the phosphorylation of the 3'-hydroxyl group of dephosphocoenzyme A to form coenzyme A.
  Evidence for the pathway: by sequence model
